Candidate Homo sapiens genes, from OCR of the figure and alias matching: CDH1, GSK3B, CTNNB1, WNT3A, LRP6, APC, MYC, BAX

Caption: Curcumin inhibits 44as3 cell proliferation and induces apoptosis via Wnt3a/ β catenin/EMT signaling pathway. Curcumin participates in regulating the EMT process of 44as3 cells by down-regulating N-cadherin, Snaill, and regulating the expression of E-cadherin, suggesting that EMT inhibition is an important mechanism for curcumin to inhibit 44as3 cell proliferation, migration and invasion. Up-regulation of Bax and down-regulation of Bcl-2 caused an increase in the ratio of Bax/Bcl-2, causing apotosis, and inhibiting the Wnt3a/β-catenin pathway to reduce the rate of apotosis. Up-regulation of Caspase-3, Caspase-8, Caspase-9 activity caused 44as3 apoptosis, but inhibition of Wnt3a/β-catenin/EMT signaling pathway can reduce the apoptosis induced by caspase pathway.
Paper: Curcumin's prevention of inflammation-driven early gastric cancer and its molecular mechanism. Wensen Zhang, et al. Chin Herb Med. 2022 Apr;14(2):244-253. PMC9476644, F3
Pathway figure: Curcumin's prevention of inflammation-driven early gastric cancer and its molecular mechanism
